Reaction: H(+) (MNXM1) [side 1] + acetaminophen glutathione conjugate (MNXM2629) [side 1] + ADP (MNXM40333) [side 1] + phosphate (MNXM9) [side 1] = acetaminophen glutathione conjugate (MNXM2629) [side 2] + ATP (MNXM3) [side 1] + H2O (WATER) [side 1]
Mass and charge balanced. Transport between compartments.

The same reaction in each source database:
- BiGG: ADP C10H12N5O10P2 [cytosol] + H+ [cytosol] + Phosphate [cytosol] + Acetaminophen-glutathione-conjugate [cytosol] = ATP C10H12N5O13P3 [cytosol] + H2O H2O [cytosol] + Acetaminophen-glutathione-conjugate [extracellular]

Names: Uptake of acetaminophen-glutathione-conjugate by the hepatocytes

Source identifiers: BiGG ACMPGLUTthc
MetaNetX MNXR154220
